Text mining of the figure suggests these Homo sapiens genes: OXCT1, HMGCL, BDH1, BDH2

Caption: Modified from the Kyoto Encyclopedia of Genes and Genomes website(http://www.genome.jp/kegg-bin/show_pathway?hsa00072) (), we present a visual depiction of the data from . In green are genes annotated in the KEGG database, in white are genes not annotated in the KEGG database. In blue are genes that show nominal significance in the “Gene p-value” test in the detailed pathway analysis, and the gene symbols for the nominally significant genes are listed beside the KEGG annotation. Genes that were not nominally associated, but in the pathway are: 2.3.1.9 = ACAT1 and ACAT2; 2.3.3.10 = HMGCS1 and HMGCS2; 2.8.3.5 = OXCT2.
Paper: Genetic analysis of biological pathway data through genomic randomization. Brian L. Yaspan, et al. Hum Genet. ;129(5):563-571. PMC3107984, F3
Pathway figure: Genetic analysis of biological pathway data through genomic randomization
